A drug

[Properties]
Formula: C11H9I3N2O4. C7H17NO5. C11H8I3N2O4. Na
Exact mass: 1444.6319
Mol weight: 1445.02
Component: Diatrizoate meglumine, Diatrizoate sodium

[Efficacy]
Diagnostic aid (radiopaque contrast agent)

This drug is Meglumine sodium amidotrizoate (JP18).
KEGG drug D01940
Also called: Meglumine diatrizoate and sodium diatrizoate; Urovision; Cystografin (TN); MD 50 (TN)

[Classification]
Anatomical Therapeutic Chemical (ATC) classification > V VARIOUS > V08 CONTRAST MEDIA > V08A X-RAY CONTRAST MEDIA, IODINATED > V08AA Watersoluble, nephrotropic, high osmolar X-ray contrast media > V08AA01 Diatrizoic acid
Therapeutic category of drugs in Japan > 7  Agents not mainly for therapeutic purpose > 72  Intracorporeal diagnostic agents > 721  X-ray contrast media > 7211  Iodates
Therapeutic category of drugs in Japan > 7  Agents not mainly for therapeutic purpose > 72  Intracorporeal diagnostic agents > 721  X-ray contrast media > 7214  Mixed preparations
Drugs listed in the Japanese Pharmacopoeia > Chemicals

[Comment]
Indicated for retrograde cystourethrography
Same as: C13429
Therapeutic category: 7211 7214
ATC code: V08AA01
Chemical structure group: DG01172
Product (DG01172): D01940<JP/US> D02015<US>

[Cross-references]
CAS: 8064-12-8
PubChem: 7849002
LigandBox: D01940
NIKKAJI: J535.131F
